Fructose
Sus scrofa, Comparative Toxicogenomics Database, MeSH D005632

Effects on cell and tissue processes:
- [deoxynivalenol affects hexose metabolic process] which affects the abundance of Fructose, in Jejunum, Enterocytes, Cell Line (PMID 37257635)
